Phosphatidylserine biosynthesis in Mus musculus (Mouse)

Class: Phospholipid metabolism

Member: Phosphatidylserine synthase 1, gene Ptdss1, UniProt Q99LH2, EC 2.7.8.29
  a 1,2-diacyl-sn-glycero-3-phosphoethanolamine + L-serine => a 1,2-diacyl-sn-glycero-3-phospho-L-serine + ethanolamine [RHEA:27606] PMID:10432300, PMID:10938271, PMID:18343815, PMID:9516423
  a 1,2-diacyl-sn-glycero-3-phosphocholine + L-serine => a 1,2-diacyl-sn-glycero-3-phospho-L-serine + choline [RHEA:45088] PMID:10432300, PMID:10938271, PMID:18343815, PMID:9516423
  Regulation: Potently inhibited by choline in the mitochondria-associated membrane (MAM). Very little inhibition by choline in the endoplasmic reticulum (ER) per se.
  Location: Endoplasmic reticulum membrane; Multi-pass membrane protein
Member: Phosphatidylserine synthase 2, gene Ptdss2, UniProt Q9Z1X2, EC 2.7.8.29
  a 1,2-diacyl-sn-glycero-3-phosphoethanolamine + L-serine => a 1,2-diacyl-sn-glycero-3-phospho-L-serine + ethanolamine [RHEA:27606] PMID:10432300, PMID:10938271, PMID:12361952, PMID:23071296
  1-hexadecanoyl-2-(9Z-octadecenoyl)-sn-glycero-3-phosphoethanolamine + L-serine => 1-hexadecanoyl-2-(9Z-octadecenoyl)-sn-glycero-3-phospho-L-serine + ethanolamine [RHEA:41484] PMID:23071296
  1-hexadecanoyl-2-(4Z,7Z,10Z,13Z,16Z,19Z-docosahexaenoyl)-sn-glycero-3-phosphoethanolamine + L-serine => 1-hexadecanoyl-2-(4Z,7Z,10Z,13Z,16Z,19Z-docosahexaenoyl)-sn-glycero-3-phosphoserine + ethanolamine [RHEA:41488] PMID:23071296
  1-octadecanoyl-2-(5Z,8Z,11Z,14Z)-eicosatetraenoyl-sn-glycero-3-phosphoethanolamine + L-serine => 1-octadecanoyl-2-(5Z,8Z,11Z,14Z)-eicosatetraenoyl-sn-glycero-3-phosphoserine + ethanolamine [RHEA:41500] PMID:23071296
  1-octadecanoyl-2-(4Z,7Z,10Z,13Z,16Z,19Z-docosahexaenoyl)-sn-glycero-3-phosphoethanolamine + L-serine => 1-octadecanoyl-2-(4Z,7Z,10Z,13Z,16Z,19Z-docosahexaenoyl)-sn-glycero-3-phosphoserine + ethanolamine [RHEA:41492] PMID:23071296
  1-(1Z-octadecenyl)-2-(4Z,7Z,10Z,13Z,16Z,19Z-docosahexaenoyl)-sn-glycero-3-phosphoethanolamine + L-serine => 1-(1Z-octadecenyl)-2-(4Z,7Z,10Z,13Z,16Z,19Z-docosahexaenoyl)-sn-glycero-3-phospho-L-serine + ethanolamine [RHEA:41496] PMID:23071296
  1-octadecanoyl-2-(9Z-octadecenoyl)-sn-glycero-3-phosphoethanolamine + L-serine => 1-octadecanoyl-2-(9Z-octadecenoyl)-sn-glycero-3-phospho-L-serine + ethanolamine [RHEA:40795] PMID:23071296
  1-(1Z-octadecenyl)-2-(9Z-octadecenoyl)-sn-glycero-3-phosphoethanolamine + L-serine => 1-(1Z-octadecenyl)-2-(9Z-octadecenoyl)-sn-glycero-3-phospho-L-serine + ethanolamine [RHEA:41600] PMID:23071296
  1-(1Z-octadecenyl)-2-(5Z,8Z,11Z,14Z- eicosatetraenoyl)-sn-glycero-3-phosphoethanolamine + L-serine => 1-(1Z-octadecenyl)-2-(5Z,8Z,11Z,14Z-eicosatetraenoyl)-sn-glycero-3-phospho-L-serine + ethanolamine [RHEA:41604] PMID:23071296
  a 1-O-(1Z-alkenyl)-2-acyl-sn-glycero-3-phosphoethanolamine + L-serine => 1-O-(1Z-alkenyl)-2-acyl-sn-glycero-3-phospho-L-serine + ethanolamine [RHEA:41632] PMID:23071296
  Regulation: Almost complete inhibition by ethanolamine in both the mitochondria-associated membrane (MAM) and endoplasmic reticulum (ER) per se.
  Location: Endoplasmic reticulum membrane; Multi-pass membrane protein. Membrane
